MetJ regulon
Moritella sp. PE36, RegPrecise 3

Biological process: Methionine metabolism; Methionine biosynthesis
Effector: S-adenosylmethionine
Regulator family: MetJ
Regulator locus tag: PE36_14846
Regulog: MetJ - Psychromonadaceae/Aeromonadales
Regulator type: Transcription factor
Regulation mode: repressor
Size: 11 genes in 8 operons
Method: comparative genomics reconstruction; positions are relative to the first gene's start codon

Regulated operons:
- metA-metH. Site: AGACTTCT-(0)-GGATGGCT at -168 (score 6.6). Genes: metA (PE36_00544): Homoserine O-succinyltransferase (EC 2.3.1.46); metH (PE36_00549): 5-methyltetrahydrofolate--homocysteine methyltransferase (EC 2.1.1.13).
- metN-metI-metQ. Site: GGCCGTCT-(0)-AGATGTAA at -136 (score 5.7). Genes: metN (PE36_21935): Methionine ABC transporter ATP-binding protein; metI (PE36_21940): Methionine ABC transporter permease protein; metQ (PE36_21945): Methionine ABC transporter substrate-binding protein.
- metF. Sites: AGAGGTAC-(0)-GGACGTCT at -38 (score 5.6); GGACGTCT-(0)-AAACATCT at -30 (score 7.5). Genes: metF (PE36_14836): 5,10-methylenetetrahydrofolate reductase (EC 1.5.1.20).
- metR. Sites: AGACGCTT-(0)-AGCTGTTT at -139 (score 5.7); AGCTGTTT-(0)-AGATGGCT at -131 (score 6.2). Genes: metR (PE36_01280): Homocysteine-responsive transcriptional regulator of methionine metabolism, LysR family.
- metK. Sites: AGCCGTCT-(0)-AGATGTTA at -80 (score 6.3); AAACTTCT-(0)-ACACATAT at -64 (score 5.6). Genes: metK (PE36_05218): S-adenosylmethionine synthetase (EC 2.5.1.6).
- metJ. Site: AGACGTCT-(0)-AGAGCTCT at -98 (score 7). Genes: metJ (PE36_14846): S-adenosylmethionine-responsive transcriptional repressor MetJ.
- metL. Site: AGAGCTCT-(0)-AGACGTCT at -94 (score 6.9). Genes: metL (PE36_14841): Aspartokinase (EC 2.7.2.4) / Homoserine dehydrogenase (EC 1.1.1.3).
- metE. Sites: AGCCATCT-(0)-AAACAGCT at -88 (score 7); AAACAGCT-(0)-AAGCGTCT at -80 (score 5.7). Genes: metE (PE36_01285): 5-methyltetrahydropteroyltriglutamate--homocysteine methyltransferase (EC 2.1.1.14).
